PRMT2 (Homo sapiens): relations recorded in HumanCyc
Pathway Commons derived these pairs by rule from the database's reactions. Any PMIDs belong to those reactions, and may not test the pair.

PRMT2 catalyses a step that follows the step catalysed by ADPRH [PMID 19405910]; KDM3A [PMID 16603237, 19405910, 27337104]; KDM5C [PMID 19405910, 27337104]; KDM6B [PMID 19405910, 27337104]; MAT1A [PMID 9175157, 19405910]; MAT2A [PMID 9175157, 19405910]; MAT2B [PMID 9175157, 19405910]; PARK7 [PMID 19405910, 25416785].
PRMT2 catalyses a step that precedes the step catalysed by AHCY [PMID 18769049, 19405910]; AHCYL1 [PMID 19405910]; AHCYL2 [PMID 19405910]; KDM3A [PMID 16603237, 19405910, 27337104]; KDM5C [PMID 19405910, 27337104]; KDM6B [PMID 19405910, 27337104].
PRMT2 controls consumption of S-adenosyl-L-methionine zwitterion [PMID 19405910].
PRMT2 controls production of S-adenosyl-L-homocysteine zwitterion [PMID 19405910].